Therapeutic strategies for modulating sialic acid expression and interactions between sialic acid and sialic acid-binding receptors
Hypersialylation in Cancer: Modulation of Inflammation and Therapeutic Opportunities. Emily Rodrigues, et al. Cancers (Basel). 2018 Jun;10(6):207. PMC6025361, F3

Therapeutic strategies for modulating sialic acid expression and interactions between sialic acid and sialic acid-binding receptors. (Upper left portion of cell): delivery of 3F-Neu5Ac to cancer cells to decrease sialic acid expression. 3F-Neu5Ac is typically delivered in its peracetylated form to penetrate the cell membrane. Once inside the cell, 3F-Neu5Ac is converted into CMP-3F-Neu5Ac and blocks the actions of STs in the secretory pathway. (Upper right portion of cell): blocking antibodies that abrogate the interaction between sialic acid on cancer cells and sialic acid-binding receptors on immune cells, such as Siglecs, have the potential of being a new class of immune checkpoint inhibitor. (Lower portion of the cell): antibody directed to the tumor, such as anti-HER2 to target breast cancer cells, have been conjugated to neuraminidase to cleave the sialic acid residues on the cancer cells.
